Relations of Homo sapiens KCNG3 in HumanCyc, through Pathway Commons
The pairs below are inferred automatically from reactions and complexes. Any citations are for those, not for the pair itself.

KCNG3 catalyses a step that follows the step catalysed by SLC24A1.
KCNG3 catalyses a step that precedes the step catalysed by SLC24A1.
KCNG3 controls transport of the chemical potassium(1+) [PMID 9023774, 9230439, 9452476, 9831708, 10025409, 10219239 and 51 more].